Reaction pattern (SMIRKS) and its reactant and product patterns
[#6:2]([H])1=,:[#6:1]([H])[c:5]2[c:11][c:10][c:9][c:8][c:4]2[#6,#7,#8,#16:3]1
[#8]([H])-[#6:2]-1-[#6,#7,#8,#16:3]-[c:4]2[c:8][c:9][c:10][c:11][c:5]2-[#6:1]-1-[#8]([H])

Rule vic-Dihydronaphthalene derivative > vic-Dihydroxytetrahydronaphthalene derivative: [#6:2]([H])1=,:[#6:1]([H])[c:5]2[c:11][c:10][c:9][c:8][c:4]2[#6,#7,#8,#16:3]1>>[#8]([H])-[#6:2]-1-[#6,#7,#8,#16:3]-[c:4]2[c:8][c:9][c:10][c:11][c:5]2-[#6:1]-1-[#8]([H])